Relations of Homo sapiens SOCS5P4 in Comparative Toxicogenomics Database, through Pathway Commons

SOCS5P4 is affected by aristolochic acid A [PMID 33212167].